One subsystem of Rienksma2014 - Genome-scale constraint-based metabolic model of M.tuberculosis (BioModels MODEL1411110000), a genome-scale metabolic model of Mycobacterium tuberculosis: 14 reactions and 6 genes.

reaction | equation | compartment | EC | gene rule | PMID
PIMA | GDP-mannose + 1-Phosphatidyl-D-myo-inositol → GDP + PIM1 | cytoplasm | 2.4.1.57 | Rv2610c | -
MGTA | GDP-mannose + PIM1 → GDP + PIM2 | cytoplasm | 2.4.1.57 | Rv0557 | -
ACPIM1A | PIM2 + Hexadecanoyl-[acp] → acyl phosphatidylinositol mannoside di-mannose + Acyl-carrier protein | cytoplasm | 2.3.1.- | Rv2611c | -
ACPIM3 | acyl phosphatidylinositol mannoside di-mannose + GDP-mannose → GDP + acyl phosphatidylinositol mannoside tri-mannose | cytoplasm | - | - | -
ACPIM4 | GDP-mannose + acyl phosphatidylinositol mannoside tri-mannose → GDP + acyl phosphatidylinositol mannoside tetra-mannose | cytoplasm | - | - | -
PIME1 | GDP-mannose + acyl phosphatidylinositol mannoside tetra-mannose → GDP + acyl phosphatidylinositol mannoside penta-mannose | cytoplasm | 2.4.1.- | Rv1159 | -
ACPIM5 | GDP-mannose + acyl phosphatidylinositol mannoside penta-mannose → GDP + acyl phosphatidylinositol mannoside hexa-mannose | cytoplasm | 2.4.-.- | Rv1500 | -
ACPIM2 | Hexadecanoyl-[acp] + acyl phosphatidylinositol mannoside di-mannose → Acyl-carrier protein + di-acyl phosphatidylinositol mannoside di-mannose | cytoplasm | - | - | -
ACPIM6 | di-acyl phosphatidylinositol mannoside di-mannose + GDP-mannose → GDP + di-acyl phosphatidylinositol mannoside tri-mannose | cytoplasm | - | - | -
ACPIM7 | GDP-mannose + di-acyl phosphatidylinositol mannoside tri-mannose → GDP + di-acyl phosphatidylinositol mannoside tetra-mannose | cytoplasm | - | - | -
PIME2 | GDP-mannose + di-acyl phosphatidylinositol mannoside tetra-mannose → GDP + di-acyl phosphatidylinositol mannoside penta-mannose | cytoplasm | 2.4.1.- | Rv1159 | -
ACPIM8 | GDP-mannose + di-acyl phosphatidylinositol mannoside penta-mannose → GDP + di-acyl phosphatidylinositol mannoside hexa-mannose | cytoplasm | 2.4.-.- | Rv1500 | -
ACPIM1B | Hexadecanoyl-[acp] + PIM1 → Acyl-carrier protein + acyl phosphatidylinositol mannoside mannose | cytoplasm | 2.3.1.- | Rv2611c | -
PIMB | GDP-mannose + acyl phosphatidylinositol mannoside mannose → GDP + acyl phosphatidylinositol mannoside di-mannose | cytoplasm | 2.4.1.57 | Rv2188c | -

Subsystem: Phosphatidyl inositol mannoside biosynthesis